The kynurenine pathway in stress, neuroinflammation, and TRD
The HPA axis and kynurenine pathway: exploring the role of stress and neuroinflammation in treatment-resistant depression. Madhura M. Bose, et al. Pharmacol Rep. 2025 Nov 19;78(2). PMC12975799, F3

Role of the kynurenine pathway in stress, neuroinflammation, and TRD. ACTH, adrenocorticotropic hormone; BBB, blood-brain barrier; CRH, corticotropin-releasing hormone; IDO1, indoleamine 2,3-dioxygenase 1; KA, kynurenic acid; KAT, kynurenine aminotransferase; KMO, kynurenine monooxygenase; KYN, kynurenine; KYNU, kynureninase; MDD, major depressive disorder; NMDA-N-methyl-D-aspartate; TDO2, tryptophan 2,3-dioxygenase; TRD, treatment-resistant depression; TRP, tryptophan; QUIN, quinolinic acid; 3-HAA, 3-hydroxyanthranilic acid; 3-HK, 3-hydroxykynurenine; 3-HAO, 3-hydroxyanthranilate 3,4-dioxygenase

Possible Homo sapiens genes, matched automatically to the figure's text: TRD, CRH, KMO, IDO1, TDO2, KYNU
